Regulated entity: ITGB1BP1
Type: protein
Organism: Homo sapiens
Identifier: O14713
Protein name: Integrin beta-1-binding protein 1

Curated causal relations that act on it:
- CAMK2A (Calcium/calmodulin-dependent protein kinase type II subunit alpha) up-regulates the activity of ITGB1BP1 by phosphorylation at Thr38 (GGLSRSStVASLDTD).
  Evidence (PMID 9813144): The point mutation T38D localized within the optimal CaMKII recognition motif of ICAP-1alpha results in a strong defect in cell spreading which cannot be overcome by the inhibition of the endogenous CaMKII. This fact strongly suggests that the phosphorylation of Threonine 38 by CaMKII modulates the alpha5beta1 integrin function. Conversely, the mutation T38A produces an analog of ICAP-1alpha that cannot be phosphorylated and that stimulates cell spreading on fibronectin to a similar extent when CaMKII is inhibited.
- PAK4 (Serine/threonine-protein kinase PAK 4) down-regulates the activity of ITGB1BP1 by phosphorylation at Ser10 (RKGKKRHsSSSSQSS).
  Evidence (PMID 32005669; Homo sapiens): We further demonstrate that p21 activated kinase 4 (PAK4) can phosphorylate ICAP1 at Ser 10 both in vitro and in cultured cells, and that active PAK4 inhibits ICAP1 nuclear accumulation in a Ser-10-dependent manner. We further demonstrate that p21-activated kinase 4 (PAK4) can phosphorylate ICAP1 at Ser-10 both in vitro and in cultured cells, and that active PAK4 inhibits ICAP1 nuclear accumulation in a Ser-10-dependent manner.